2-Hydroxy-2-hydropyrone-4,6-dicarboxylate
KEGG compound C05375

[Properties]
* Formula: C7H6O6
* Exact mass: 186.0164
* Mol weight: 186.12

[Reactions]
* 2-Hydroxy-2-hydropyrone-4,6-dicarboxylate + NAD+ <=> 2-Pyrone-4,6-dicarboxylate + NADH + H+ (R04278, EC 1.1.1.312)
* 2-Hydroxy-2-hydropyrone-4,6-dicarboxylate + NADP+ <=> 2-Pyrone-4,6-dicarboxylate + NADPH + H+ (R04279, EC 1.1.1.312)
* 2-Hydroxy-2-hydropyrone-4,6-dicarboxylate <=> 4-Carboxy-2-hydroxymuconate semialdehyde (R04489)

[Pathways]
* Benzoate degradation (map00362)
* Metabolic pathways (map01100)
* Microbial metabolism in diverse environments (map01120)

[Cross-references]
* PubChem: 7749
* ChEBI: 62011
* J-GLOBAL: J2.755.734A
